Organism: Leptospira biflexa serovar Patoc (strain Patoc 1 / Ames)

Member: Queuine tRNA-ribosyltransferase, gene tgt (LBF_2262), UniProt B0SCA8, EC 2.4.2.29
  7-aminomethyl-7-carbaguanine + guanosine(34) in tRNA = 7-aminomethyl-7-carbaguanosine(34) in tRNA + guanine [RHEA:24104]
  Cofactors: Zn(2+)
  Evidence for the pathway: by sequence model

Pathway: tRNA-queuosine biosynthesis (trna modification) in Leptospira biflexa serovar Patoc (strain Patoc 1 / Ames).
